dammarenediol II synthase
Rhea reaction RHEA:30855

Enzyme classification: EC 4.2.1.125, dammarenediol II synthase
Equation: dammarenediol-II = (S)-2,3-epoxysqualene + H2O
Participants:
- dammarenediol-II: CHEBI:62416; formula C30H52O2, charge 0; SMILES CC(C)=CCC[C@](C)(O)[C@H]1CC[C@]2(C)[C@@H]1CC[C@@H]1[C@@]3(C)CC[C@H](O)C(C)(C)[C@@H]3CC[C@]12C
- (S)-2,3-epoxysqualene: CHEBI:15441; formula C30H50O, charge 0; SMILES CC(C)=CCC/C(C)=C/CC/C(C)=C/CC/C=C(\C)CC/C=C(\C)CC[C@@H]1OC1(C)C
- H2O [water]: CHEBI:15377; formula H2O, charge 0; SMILES O
Reaction SMILES (left to right): [H][C@]12CC[C@]3([H])[C@@]([H])([C@@](C)(O)CCC=C(C)C)CC[C@@]3(C)[C@]1(C)CC[C@@]1([H])C(C)(C)[C@@H](O)CC[C@]21C>>CC(C)=CCC/C(C)=C/CC/C(C)=C/CC/C=C(\C)CC/C=C(\C)CC[C@@H]1OC1(C)C.[H]O[H]
Status: approved, chemically balanced.
Cross-references: MetaCyc RXN-8885; KEGG R09701

Enzymes curated in Swiss-Prot (1 proteins, 1 organisms):
- Panax ginseng (Korean ginseng): DDS, Dammarenediol II synthase (Q08IT1; physiological direction right-to-left; experimental; PMID:17088293, PMID:23484102)

Literature: PMID:16962103, PMID:17088293
